MNXR147370: R01578

Reaction: D-glutamate (MNXM331) + Peptide (MNXM729066) = D-Glutamyl-peptide (MNXM738967)
Not balanced or not checked.
Compounds:
- D-glutamate (MNXM331; chebi:29986), C5H8NO4, charge -1, SMILES [NH3+][C@H](CCC(=O)[O-])C(=O)[O-]
- Peptide (MNXM729066; seedM:cpd11608)
- D-Glutamyl-peptide (MNXM738967; seedM:cpd12155), C5H9N2O3*, charge 0, SMILES [*]NC(=O)CC[C@@H]([NH3+])C(=O)[O-]

The same reaction in each source database:
- ModelSEED rxn06019 (R01578): D-Glutamate + Peptide = D-Glutamyl-peptide
